Caption: Model of regulatory role of cholesterol dynamics in the insulin secretory pathway. During proinsulin synthesis and vesicular transport from the ER, there is parallel nonvesicular transport of cholesterol from the ER to the TGN that is mediated by OSBP acting at interorganellar contacts. Cholesterol transport along this pathway simultaneously aids in maintaining the low cholesterol content of the ER and provides cholesterol that is essential for supporting the normal level of stable insulin granule formation. At the TGN, ABCG1- and ABCA1-driven phospholipid translocation and cholesterol redistribution to the inner membrane leaflet promotes formation of new cholesterol-enriched membranes of nascent insulin granules. Deficiency in either OSBP or ABCG1 augments lysosomal degradation of young insulin granules, whereas deficiency of ABCA1 has a smaller effect at this level. The possible pathways of granule degradation (1 vs. 2) are discussed in the text. Exogenous cholesterol suppresses degradation in ABCG1-deficient cells but not in OSBP-deficient cells. The total granule pool that has escaped lysosomal degradation is nevertheless still affected by deficiency of ABCG1, ABCA1, or OSBP as indicated by their diminished exocytosis upon glucose stimulation.
Paper: Control of insulin granule formation and function by the ABC transporters ABCG1 and ABCA1 and by oxysterol binding protein OSBP. Syed Saad Hussain, et al. Mol Biol Cell. 2018 May 15;29(10):1238-1257. PMC5935073, F9
Pathway figure: Model of regulatory role of cholesterol dynamics in the insulin secretory pathway
